Nanoparticle systems for cancer vaccine
Nanoparticle systems for cancer vaccine. Ru Wen, et al. Nanomedicine (Lond). 2019 Mar;14(5):627-648. PMC6439506, F3

Figure 3. . Secretion pathway of nanoparticles. .

Text mining of the figure suggests these Homo sapiens genes: AGRP, ENG, FASTK
